Reaction: cyclopropene (MNXM16976) + L-cysteine (MNXM738068) = S-allylcysteine (MNXM740651)
Mass and charge balanced.
Compounds:
- cyclopropene (MNXM16976; chebi:51205), C3H4, charge 0, SMILES C1=CC1
- L-cysteine (MNXM738068; chebi:35235), C3H7NO2S, charge 0, SMILES [NH3+][C@@H](CS)C(=O)[O-]
- S-allylcysteine (MNXM740651; chebi:74077), C6H11NO2S, charge 0, SMILES C=CCSC[C@H](N)C(=O)O

The same reaction in each source database:
- ModelSEED: L-Cysteine + 1-Cyclopropene = S-Allyl-L-cysteine

Names: RXN-8918.c

Source identifiers: ModelSEED rxn25231
MetaNetX MNXR177352
